OR4D1 (olfactory receptor, family 4, subfamily D, member 1)
Signalling relations curated in SPIKE. Organism: Homo sapiens.

- Member of: Olfactory receptors-F4 (family)